Relations of Homo sapiens ADCY1 in PathBank, through Pathway Commons
Pathway Commons derived these pairs by rule from the database's reactions. Any PMIDs belong to those reactions, and may not test the pair.

ADCY1 catalyses a step that follows the step catalysed by NAGK; NME6 [PMID 1427768, 7860067, 7959689, 8076676, 10481931, 11299302 and 7 more]; NT5C.
ADCY1 catalyses a step that precedes the step catalysed by PDE4D [PMID 1427768, 1677768, 2001286, 2114169, 3104109, 6328915 and 60 more].